MNXR187782: reaction in the MetaNetX namespace

Reaction: sitosterol (MNXM1371567) + Reduced flavin (MNXM728242) + O2 (MNXM735438) = Flavin (MNXM729101) + stigmasterol (MNXM739074) + 2 H2O (WATER)
Not balanced or not checked.
Compounds:
- sitosterol (MNXM1371567; chebi:27693), C29H50O, charge 0, SMILES CC[C@H](CC[C@@H](C)[C@H]1CC[C@H]2[C@@H]3CC=C4C[C@@H](O)CC[C@]4(C)[C@H]3CC[C@]12C)C(C)C
- Reduced flavin (MNXM728242; seedM:cpd21035), C12H11N4O2*, charge 0, SMILES [*]N1C2=CC(C)=C(C)C=C2NC2C(=O)NC(=O)N=C21
- O2 (MNXM735438; chebi:15379), O2, charge 0, SMILES O=O
- Flavin (MNXM729101; seedM:cpd11630), C12H9N4O2*, charge 0, SMILES [*]N1C2=CC(C)=C(C)C=C2N=C2C(=O)NC(=O)N=C21
- stigmasterol (MNXM739074; chebi:28824), C29H48O, charge 0, SMILES CC[C@H](/C=C/[C@@H](C)[C@H]1CC[C@H]2[C@@H]3CC=C4C[C@@H](O)CC[C@]4(C)[C@H]3CC[C@]12C)C(C)C
- H2O (WATER; mnx:WATER), H2O, charge 0, SMILES [H]O[H]

The same reaction in each source database:
- ModelSEED rxn48047: O2 + Sitosterol + Reduced flavin = 2 H2O + H+ + Stigmasterol + Flavin
